(S)-3-Hydroxy-3-methyl-glutaryl-CoA = Acetyl-CoA + Acetoacetic acid ( Pyruvate metabolism )

Organism: Homo sapiens
Source: INOH (Pathway Commons 12) MI0021699

Steps:

Step 1. Lyase process
Inputs: Acetoacetic acid + Acetyl-CoA
Outputs: (S)-3-Hydroxy-3-methyl-glutaryl-CoA
Reversible.
Compartment: cell
Catalysed by: HMGCL
Where:
  (S)-3-Hydroxy-3-methyl-glutaryl-CoA = (3S)-3-hydroxy-3-methylglutaryl-CoA
Follows, from another pathway: Acetyl-CoA + Dihydro-lipoamide = CoA + 6-S-Acetyl-dihydro-lipoamide ( Pyruvate metabolism )

Genes (1): HMGCL